Schematic model of the TRIM8‐PIAS3‐STAT3 pathway that regulates glioblastoma stemness
TRIM8 regulates stemness in glioblastoma through PIAS3‐STAT3. Changming Zhang, et al. Mol Oncol. 2017 Mar;11(3):280-294. PMC5332279, F5

Schematic model of the TRIM8‐PIAS3‐STAT3 pathway that regulates glioblastoma stemness. TRIM8 suppresses PIAS3 through proteasomal degradation, resulting in enhanced activation of STAT3. STAT3 promotes GSC stemness factors SOX2, NESTIN, CD133, and c‐MYC. In addition, STAT3 promotes TRIM8 expression, forming a positive bidirectional regulatory loop involving TRIM8 and STAT3.

Text mining of the figure suggests these Homo sapiens genes: PIAS3, STAT3, SOX2, TRIM8
